Reaction: NADH + chlorophyllide b + H(+) = 7(1)-hydroxychlorophyllide a + NAD(+)
Mass and charge balanced.
Compounds:
- NADH (MNXM10; chebi:57945), C21H27N7O14P2, charge -2, SMILES NC(=O)C1=CN([C@@H]2O[C@H](COP(=O)([O-])OP(=O)([O-])OC[C@H]3O[C@@H](N4C=NC5=C4N=CN=C5N)[C@H](O)[C@@H]3O)[C@@H](O)[C@H]2O)C=CC1
- chlorophyllide b (MNXM1108545; chebi:38209), C35H32MgN4O6, charge 0, SMILES C=CC1=C2/C=C3\N=C(/C=C4/C(C)=C5C(=O)[C@H](C(=O)OC)C6=C5N4[Mg]N2C(=C1C)/C=C1\N=C6[C@@H](CCC(=O)O)[C@@H]1C)C(CC)=C3C=O
- H(+) (MNXM1; mnx:PROTON), H, charge 1, SMILES [H+]
- 7(1)-hydroxychlorophyllide a (MNXM1107778; chebi:48396), C35H34MgN4O6, charge 0, SMILES C=CC1=C(C)/C2=C/C3=N/C(=C4\C5=C(C(=O)[C@@H]4C(=O)OC)C(C)=C4/C=C6\N=C(/C=C/1N2[Mg]N45)C(CO)=C6CC)[C@@H](CCC(=O)O)[C@@H]3C
- NAD(+) (MNXM8; chebi:57540), C21H26N7O14P2, charge -1, SMILES NC(=O)C1=CC=C[N+]([C@@H]2O[C@H](COP(=O)([O-])OP(=O)([O-])OC[C@H]3O[C@@H](N4C=NC5=C4N=CN=C5N)[C@H](O)[C@@H]3O)[C@@H](O)[C@H]2O)=C1

The same reaction in each source database:
- KEGG: 7(1)-Hydroxychlorophyllide a + NAD+ <=> Chlorophyllide b + NADH + H+
- ModelSEED: NAD + 7-Hydroxychlorophyllide a = NADH + H+ + Chlorophyllide b

Names: 7(1)-hydroxychlorophyllide-a:NAD+ oxidoreductase; 7-hydroxychlorophyllide-a:NAD+ oxidoreductase; R08914; chlorophyll(ide) b reductase
EC numbers: 1.1.1.294 (chlorophyll(ide) b reductase)
Source identifiers: KEGG R08914, ModelSEED rxn14031
MetaNetX MNXR191337
